MNXR186250: reaction in the MetaNetX namespace

Reaction: (4S)-4-(5,5-dimethylcyclohex-1-en-1-yl)cyclohex-1-ene-1-carbaldehyde + Flavin + 2 H2O = [(4S)-4-(5,5-dimethylcyclohex-1-en-1-yl)-cyclohex-1-en-1-yl]methanol + Reduced flavin + O2
Not balanced or not checked.
Compounds:
- (4S)-4-(5,5-dimethylcyclohex-1-en-1-yl)cyclohex-1-ene-1-carbaldehyde (MNXM10158; chebi:141851), C15H22O, charge 0, SMILES CC1(C)CCC=C([C@@H]2CC=C(C=O)CC2)C1
- Flavin (MNXM729101; seedM:cpd11630), C12H9N4O2*, charge 0, SMILES [*]N1C2=CC(C)=C(C)C=C2N=C2C(=O)NC(=O)N=C21
- H2O (WATER; mnx:WATER), H2O, charge 0, SMILES [H]O[H]
- [(4S)-4-(5,5-dimethylcyclohex-1-en-1-yl)-cyclohex-1-en-1-yl]methanol (MNXM10484; chebi:141850), C15H24O, charge 0, SMILES CC1(C)CCC=C([C@@H]2CC=C(CO)CC2)C1
- Reduced flavin (MNXM728242; seedM:cpd21035), C12H11N4O2*, charge 0, SMILES [*]N1C2=CC(C)=C(C)C=C2NC2C(=O)NC(=O)N=C21
- O2 (MNXM735438; chebi:15379), O2, charge 0, SMILES O=O

The same reaction in each source database:
- ModelSEED rxn45350: O2 + Reduced flavin + [4-(5,5-dimethylcyclohex-1-en-1-yl)-cyclohex-1-en-1-yl] methanol = 2 H2O + H+ + Flavin + 4-(5,5-dimethylcyclohex-1-en-1-yl)cyclohex-1-ene-1-carbaldehyde
